Organism: Escherichia coli K-12 MG1655
Source: RegulonDB 14.5
Regulator type: transcription factor
Targets: 13 genes (8 activated, 5 repressed, 0 both)

Regulated transcription units and genes:
- cydAB (promoter cydAp1, sigma70): cydA, cytochrome bd-I subunit 1; cydB, cytochrome bd-I subunit 2
    activator when bound to [Met-oxidized]; strong evidence (binding of purified proteins; gene expression analysis). PMID 22223481
- metNIQ (promoter metNp, sigma70): metN, L-methionine/D-methionine ABC transporter ATP binding subunit; metI, L-methionine/D-methionine ABC transporter membrane subunit; metQ, L-methionine/D-methionine ABC transporter membrane anchored binding protein
    activator when bound to [Met-oxidized]; strong evidence (binding of purified proteins; gene expression analysis). PMID 22223481, 23690622
- cysH (promoter cysHp): cysH, phosphoadenosine phosphosulfate reductase
    activator when bound to [Met-oxidized]; weak evidence (gene expression analysis). PMID 22223481, 23690622
- metBL (promoter metBp, sigma70): metB, O-succinylhomoserine(thiol)-lyase / O-succinylhomoserine lyase; metL, fused aspartate kinase/homoserine dehydrogenase 2
    activator when bound to [Met-oxidized]; weak evidence (gene expression analysis). PMID 22223481, 23690622
- fecABCDE (promoter fecAp, sigma19): fecA, ferric citrate outer membrane transporter; fecB, ferric citrate ABC transporter periplasmic binding protein; fecC, ferric citrate ABC transporter membrane subunit FecC; fecD, ferric citrate ABC transporter membrane subunit FecD; fecE, ferric citrate ABC transporter ATP binding subunit
    repressor when bound to [Met-oxidized]; weak evidence (gene expression analysis). PMID 22223481, 23690622

Regulon: HypT regulon
Based on microarray analysis it was shown that QseD, Quorum-sensing Escherichia coli regulator D, downregulates the flagellum regulon, decreasing motility 20494990
Encoded by: hypT
Also called: HypT; QseD; YjiE
Active forms: HypT-[Met-oxidized] DNA-binding transcriptional dual regulator
Effectors bound in the interactions listed: [Met-oxidized]
